Predicted human protein complexes, hu.MAP 2.0, confidence level 2 of 5 (1 is the highest)

Complex 04020: TEAD2, WWTR1, TEAD4, TEAD1, YAP1
Complex 04036: SNAPC3, SNAPC2, SNAPC1, SNAPC4, SNAPC5
Complex 04041: GRIA3, GRIA4, HECTD4
Complex 04047: DKK1, TK2
Complex 04057: HSPA1B, AFG2B, LDB3, CD96
Complex 04060: AVIL, VIL1
Complex 04069: ALDH18A1, GART, PCCA, PCCB
Complex 04071: OTUD6A, GPR21
Complex 04085: EIF2A, PA2G4, FKBP3
Complex 04088: TUBGCP4, TUBGCP6, TUBGCP2, TUBGCP3, TUBGCP5, MZT2A, MZT2B, TUBG1, MZT1
Complex 04099: TGFBRAP1, VPS18, VPS11, VPS41
Complex 04108: HNRNPM, RTCB
Complex 04113: KIFAP3, KIF3B, KIF3A, KIF3C
Complex 04114: POLL, QNG1
Complex 04136: CRNKL1, CWC15, RBM22, PPIL1, SNW1, ESS2
Complex 04139: WDHD1, PIAS4, CA10
Complex 04142: DDB1, DDB2
Complex 04149: UPF3B, UPF2
Complex 04150: GABRA5, GABRA3
Complex 04153: GSPT2, ETF1
Complex 04154: SCFD2, USE1
Complex 04167: DYNC2I1, DYNLT2B
Complex 04168: PDCD2L, PRMT3
Complex 04170: IVNS1ABP, PRPSAP1
Complex 04172: MED31, MED7
Complex 04175: WDR12, BOP1, PES1
Complex 04176: ABHD10, KCMF1, UBR4
Complex 04178: INO80E, INO80, NFRKB, ACTR5, ACTR8
Complex 04184: CABLES2, CABLES1, C2CD5, FIBP
Complex 04192: PADI4, PADI3
Complex 04195: GSTZ1, CKMT2, GPI
Complex 04197: SARS1, LDHA, GMPR
Complex 04205: TUFT1, CREM
Complex 04206: TERF1, TINF2, POT1, ACD
Complex 04210: PI4KA, PI4KAP1
Complex 04216: DDX19B, DDX19A, MIF4GD, DDX25, CTIF
Complex 04220: PTPN6, NSUN7
Complex 04233: PPP2R5A, WNT3A, WNT3
Complex 04242: SNX30, SNX4, SNX7
Complex 04248: PSMB3, PSME2, PSME1, PSMB4